Enzyme: vanillin dehydrogenase
EC 1.2.1.67
Class: Oxidoreductases > Acting on the aldehyde or oxo group of donors > With NAD+ or NADP+ as acceptor
Systematic name: vanillin:NAD+ oxidoreductase

[Reaction]
  vanillin + NAD+ + H2O = vanillate + NADH + 2 H+

[Reactions in KEGG]
  4-Hydroxy-3-methoxy-benzaldehyde + NAD+ + H2O <=> Vanillate + NADH + H+ (R05699)

[Substrates]
  vanillin; NAD+; H2O

[Products]
  vanillate; NADH; H+

[Pathways]
  Aminobenzoate degradation (map00627)
  Microbial metabolism in diverse environments (map01120)

[Orthologs]
  vanillin dehydrogenase (vdh, K21802)

[History]
  EC 1.2.1.67 created 2000

[References]
  Pometto AL 3rd and Crawford DL. Whole-cell bioconversion of vanillin to vanillic acid by Streptomyces viridosporus. Appl Environ Microbiol 45:1582-5 (1983) PMID:6870241
